hsa-miR-1288-3p
Homo sapiens, miRTarBase

Content: experimentally tested microRNA to target interactions; genes are those of the organism named

Repressed targets with strong evidence (2):
- FGF14-AS2 (FGF14 antisense RNA 2): Luciferase reporter assay, Western blotting, qRT-PCR; PMID 32654025
- RERG (RAS like estrogen regulated growth inhibitor): Luciferase reporter assay, Western blotting, qRT-PCR; PMID 32654025

Weak evidence from HITS-CLIP, PMID 19536157 (4):
- FLYWCH1 (FLYWCH-type zinc finger 1)
- P2RY6 (pyrimidinergic receptor P2Y6)
- SLC22A12 (solute carrier family 22 member 12)
- ARK2C (arkadia (RNF111) C-terminal like ring finger ubiquitin ligase 2C)

Weak evidence from HITS-CLIP, PMID 23313552 (4):
- CNKSR3 (CNKSR family member 3)
- ACACA (acetyl-CoA carboxylase alpha)
- PLAGL2 (PLAG1 like zinc finger 2)
- CREM (cAMP responsive element modulator)

Weak evidence from HITS-CLIP, PMID 23706177 (2):
- A1BG (alpha-1-B glycoprotein)
- CDKAL1 (CDKAL1 threonylcarbamoyladenosine tRNA methylthiotransferase)

Weak evidence from HITS-CLIP, PMID 23824327 (6):
- SEMA3E (semaphorin 3E)
- SPANXN1 (SPANX family member N1)
- SLFN12L (schlafen family member 12 like)
- CEP43 (centrosomal protein 43)
- SPANXN5 (SPANX family member N5)
- ITPRIPL1 (ITPRIP like 1)

Weak evidence from HITS-CLIP, PMID 27418678 (2):
- ADGRF2P (adhesion G protein-coupled receptor F2, pseudogene)
- LINC01551 (long independently transcribed non-coding RNA 1551)

Weak evidence from PAR-CLIP, PMID 20371350 (1):
OPHN1

Weak evidence from PAR-CLIP, PMID 22012620 (2):
- ESYT2 (extended synaptotagmin 2)
- ITFG2 (integrin alpha FG-GAP repeat containing 2)

Weak evidence from PAR-CLIP, PMID 22100165 (1):
- WIPF1 (WAS/WASL interacting protein family member 1)

Weak evidence from PAR-CLIP, PMID 23446348 (1):
KCTD15

Weak evidence from PAR-CLIP, PMID 23592263 (6):
- H6PD (hexose-6-phosphate dehydrogenase/glucose 1-dehydrogenase)
- LHFPL3 (LHFPL tetraspan subfamily member 3)
- PCSK2 (proprotein convertase subtilisin/kexin type 2)
- SACK1G (scaffolding CK1 anchoring protein G)
- SCD (stearoyl-CoA desaturase)
- SLC38A2 (solute carrier family 38 member 2)

Weak evidence from PAR-CLIP, PMID 26701625 (6):
LMNB2 TTL KCNH2 CBX6 E2F6 RUSF1

Weak evidence from PAR-CLIP, PMID 27292025 (4):
CDKN1A NFIX TOR4A CAB39
